Curated chemical-gene interactions, Comparative Toxicogenomics Database
Organism: Mus musculus

The compound results in decreased expression of mRNA:
- Tyr (PMID 21079976)

The compound results in decreased expression of protein:
- Tyr (PMID 21079976)

Interactions in context:
- the compound inhibits the reaction [SULT1A1 protein results in increased sulfation of 6-hydroxymelatonin] (PMID 11181495)
- the compound inhibits the reaction [SULT1A1 protein results in increased sulfation of Dopamine] (PMID 11181495)
- the compound inhibits the reaction [SULT1A1 protein results in increased sulfation of harmol] (PMID 11181495)
- the compound inhibits the reaction [SULT1A1 protein results in increased sulfation of naringenin] (PMID 11181495)
- the compound inhibits the reaction [SULT1A1 protein results in increased sulfation of salicylamide] (PMID 11181495)

Compound: Mefenamic Acid (MeSH D008528)
